Folic Acid (part 15 of 43)
Mus musculus, Comparative Toxicogenomics Database, MeSH D005492

- [Methionine deficiency co-treated with Choline deficiency co-treated with Folic Acid deficiency] results in decreased methylation of FOXO6 gene (PMID 20938992)
- [Methionine deficiency co-treated with Choline deficiency co-treated with Folic Acid deficiency] results in decreased methylation of FOXP2 gene (PMID 20938992)
- [1,2-Dimethylhydrazine co-treated with Folic Acid] results in increased expression of FOXP4 mRNA (PMID 22206623)
- [Methionine deficiency co-treated with Choline deficiency co-treated with Folic Acid deficiency] results in decreased methylation of FOXP4 gene (PMID 20938992)
- [Methionine deficiency co-treated with Choline deficiency co-treated with Folic Acid deficiency] results in increased methylation of FOXQ1 gene (PMID 20938992)
- [Methionine deficiency co-treated with Choline deficiency co-treated with Folic Acid deficiency] results in decreased methylation of FOXS1 gene (PMID 20938992)
- [1,2-Dimethylhydrazine co-treated with Folic Acid] results in decreased expression of FPGS mRNA (PMID 22206623)
- [Methionine deficiency co-treated with Choline deficiency co-treated with Folic Acid deficiency] results in increased methylation of FPGS gene (PMID 20938992)
- [Methionine deficiency co-treated with Choline deficiency co-treated with Folic Acid deficiency] results in decreased methylation of FPGT gene (PMID 20938992)
- [1,2-Dimethylhydrazine co-treated with Folic Acid] results in decreased expression of FRA10AC1 mRNA (PMID 22206623)
- [1,2-Dimethylhydrazine co-treated with Folic Acid] results in decreased expression of FRAT1 mRNA (PMID 22206623)
- [Methionine deficiency co-treated with Choline deficiency co-treated with Folic Acid deficiency] results in decreased methylation of and results in increased expression of FREQ (PMID 20938992)
- [Methionine deficiency co-treated with Choline deficiency co-treated with Folic Acid deficiency] results in decreased methylation of FREQ gene (PMID 20938992)
- [Methionine deficiency co-treated with Choline deficiency co-treated with Folic Acid deficiency] results in increased expression of FREQ mRNA (PMID 20938992)
- [1,2-Dimethylhydrazine co-treated with Folic Acid] results in decreased expression of FRG1 mRNA (PMID 22206623)
- [Methionine deficiency co-treated with Choline deficiency co-treated with Folic Acid deficiency] results in increased methylation of FRMD4A gene (PMID 20938992)
- [Methionine deficiency co-treated with Choline deficiency co-treated with Folic Acid deficiency] results in increased methylation of FRS2 gene (PMID 20938992)
- [1,2-Dimethylhydrazine co-treated with Folic Acid] results in decreased expression of FRYL mRNA (PMID 22206623)
- [Methionine deficiency co-treated with Choline deficiency co-treated with Folic Acid deficiency] results in increased expression of FRZB mRNA (PMID 20938992)
- [Methionine deficiency co-treated with Choline deficiency co-treated with Folic Acid deficiency] results in increased expression of FSTL1 mRNA (PMID 20938992)
- [1,2-Dimethylhydrazine co-treated with Folic Acid] results in decreased expression of FTH1 mRNA (PMID 22206623)
- [1,2-Dimethylhydrazine co-treated with Folic Acid] results in increased expression of FTL1 mRNA (PMID 22206623)
- [Methionine deficiency co-treated with Choline deficiency co-treated with Folic Acid deficiency] results in decreased expression of FUBP1 mRNA (PMID 20938992)
- [Methionine deficiency co-treated with Choline deficiency co-treated with Folic Acid deficiency] results in decreased methylation of FUBP3 gene (PMID 20938992)
- Folic Acid inhibits the reaction [1,2-Dimethylhydrazine results in increased expression of FUCA1 mRNA] (PMID 22206623)
- [Methionine deficiency co-treated with Choline deficiency co-treated with Folic Acid deficiency] results in increased expression of FUCA2 mRNA (PMID 20938992)
- [1,2-Dimethylhydrazine co-treated with Folic Acid] results in decreased expression of FUNDC1 mRNA (PMID 22206623)
- Folic Acid inhibits the reaction [1,2-Dimethylhydrazine results in decreased expression of FUNDC2 mRNA] (PMID 22206623)
- [1,2-Dimethylhydrazine co-treated with Folic Acid] results in decreased expression of FUOM mRNA (PMID 22206623)
- [1,2-Dimethylhydrazine co-treated with Folic Acid] results in decreased expression of FURIN mRNA (PMID 22206623)
- [Methionine deficiency co-treated with Choline deficiency co-treated with Folic Acid deficiency] results in increased expression of FUS mRNA (PMID 20938992)
- [Methionine deficiency co-treated with Choline deficiency co-treated with Folic Acid deficiency] results in increased expression of FUT4 mRNA (PMID 20938992)
- [Methionine deficiency co-treated with Choline deficiency co-treated with Folic Acid deficiency] results in increased expression of FUT7 mRNA (PMID 20938992)
- [Methionine deficiency co-treated with Choline deficiency co-treated with Folic Acid deficiency] results in decreased methylation of FUT8 gene (PMID 20938992)
- [Methionine deficiency co-treated with Choline deficiency co-treated with Folic Acid deficiency] results in decreased methylation of FUZ gene (PMID 20938992)
- [1,2-Dimethylhydrazine co-treated with Folic Acid] results in decreased expression of FXN mRNA (PMID 22206623)
- [1,2-Dimethylhydrazine co-treated with Folic Acid] results in decreased expression of FXR1 mRNA (PMID 22206623)
- [Methionine deficiency co-treated with Choline deficiency co-treated with Folic Acid deficiency] results in increased expression of FXYD3 mRNA (PMID 20938992)
- [Methionine deficiency co-treated with Choline deficiency co-treated with Folic Acid deficiency] results in increased expression of FXYD5 mRNA (PMID 20938992)
- [1,2-Dimethylhydrazine co-treated with Folic Acid] results in increased expression of FXYD6 mRNA (PMID 22206623)
- Folic Acid inhibits the reaction [1,2-Dimethylhydrazine results in decreased expression of FYCO1 mRNA] (PMID 22206623)
- [1,2-Dimethylhydrazine co-treated with Folic Acid] results in decreased expression of FZD1 mRNA (PMID 22206623)
- [Methionine deficiency co-treated with Choline deficiency co-treated with Folic Acid deficiency] results in decreased methylation of and results in increased expression of FZD1 (PMID 20938992)
- [Methionine deficiency co-treated with Choline deficiency co-treated with Folic Acid deficiency] results in decreased methylation of FZD1 gene (PMID 20938992)
- [Folic Acid co-treated with sodium arsenite] results in increased methylation of FZD10 mRNA (PMID 22959928)
- Folic Acid inhibits the reaction [1,2-Dimethylhydrazine results in decreased expression of FZD4 mRNA] (PMID 22206623)
- [Folic Acid co-treated with sodium arsenite] results in increased methylation of FZD5 mRNA (PMID 22959928)
- [Folic Acid co-treated with sodium arsenite] results in decreased methylation of FZD7 mRNA (PMID 22959928)
- [Methionine deficiency co-treated with Choline deficiency co-treated with Folic Acid deficiency] results in increased methylation of FZD7 gene (PMID 20938992)
- [Folic Acid co-treated with sodium arsenite] results in decreased methylation of FZD8 mRNA (PMID 22959928)
- [Methionine deficiency co-treated with Choline deficiency co-treated with Folic Acid deficiency] results in decreased methylation of FZD8 gene (PMID 20938992)
- [Methionine deficiency co-treated with Choline deficiency co-treated with Folic Acid deficiency] results in decreased methylation of FZD9 gene (PMID 20938992)
- [Methionine deficiency co-treated with Choline deficiency co-treated with Folic Acid deficiency] results in increased expression of FZD9 mRNA (PMID 20938992)
- [1,2-Dimethylhydrazine co-treated with Folic Acid] results in decreased expression of FZR1 mRNA (PMID 22206623)
- [Doxorubicin co-treated with Folic Acid] results in increased expression of G2E3 mRNA (PMID 28608983)
- [1,2-Dimethylhydrazine co-treated with Folic Acid] results in decreased expression of G3BP1 mRNA (PMID 22206623)
- [1,2-Dimethylhydrazine co-treated with Folic Acid] results in decreased expression of G3BP2 mRNA (PMID 22206623)
- [Methionine deficiency co-treated with Choline deficiency co-treated with Folic Acid deficiency] results in decreased expression of G6PC1 mRNA (PMID 20938992)
- [1,2-Dimethylhydrazine co-treated with Folic Acid] results in decreased expression of G6PC3 mRNA (PMID 22206623)
- [1,2-Dimethylhydrazine co-treated with Folic Acid] results in decreased expression of G6PDX mRNA (PMID 22206623)
- Folic Acid inhibits the reaction [1,2-Dimethylhydrazine results in increased expression of GAA mRNA] (PMID 22206623)
- [Methionine deficiency co-treated with Choline deficiency co-treated with Folic Acid deficiency] results in increased expression of GAB3 mRNA (PMID 20938992)
- [1,2-Dimethylhydrazine co-treated with Folic Acid] results in decreased expression of GABARAP mRNA (PMID 22206623)
- [1,2-Dimethylhydrazine co-treated with Folic Acid] results in increased expression of GABARAPL1 mRNA (PMID 22206623)
- [Methionine deficiency co-treated with Choline deficiency co-treated with Folic Acid deficiency] results in decreased expression of GABBR2 mRNA (PMID 20938992)
- [Methionine deficiency co-treated with Choline deficiency co-treated with Folic Acid deficiency] results in decreased methylation of and results in increased expression of GABBR2 (PMID 20938992)
- [Methionine deficiency co-treated with Choline deficiency co-treated with Folic Acid deficiency] results in decreased methylation of GABBR2 gene (PMID 20938992)
- [1,2-Dimethylhydrazine co-treated with Folic Acid] results in increased expression of GABPB1 mRNA (PMID 22206623)
- [Methionine deficiency co-treated with Choline deficiency co-treated with Folic Acid deficiency] results in decreased expression of GABPB1 mRNA (PMID 20938992)
- [Methionine deficiency co-treated with Choline deficiency co-treated with Folic Acid deficiency] results in decreased methylation of GABPB2 gene (PMID 20938992)
- [Methionine deficiency co-treated with Choline deficiency co-treated with Folic Acid deficiency] results in increased expression of GABRB3 mRNA (PMID 20938992)
- [Methionine deficiency co-treated with Choline deficiency co-treated with Folic Acid deficiency] results in increased methylation of GABRG3 gene (PMID 20938992)
- [Methionine deficiency co-treated with Choline deficiency co-treated with Folic Acid deficiency] results in increased expression of GABRP mRNA (PMID 20938992)
- [1,2-Dimethylhydrazine co-treated with Folic Acid] results in decreased expression of GADD45A mRNA (PMID 22206623)
- [Methionine deficiency co-treated with Choline deficiency co-treated with Folic Acid deficiency] results in increased expression of GADD45A mRNA (PMID 20938992)
- [Choline deficiency co-treated with Folic Acid deficiency co-treated with Methionine deficiency] results in increased expression of GADD45B mRNA (PMID 29127188)
- [Methionine co-treated with Choline co-treated with Folic Acid co-treated with Betaine co-treated with Vitamin B 12 co-treated with Zinc co-treated with Phenobarbital] results in increased expression of GADD45B mRNA (PMID 33549593)
- [Methionine deficiency co-treated with Choline deficiency co-treated with Folic Acid deficiency] results in decreased methylation of and results in increased expression of GADD45B (PMID 20938992)
- [Methionine deficiency co-treated with Choline deficiency co-treated with Folic Acid deficiency] results in decreased methylation of GADD45B gene (PMID 20938992)
- [Methionine deficiency co-treated with Choline deficiency co-treated with Folic Acid deficiency] results in increased expression of GADD45B mRNA (PMID 20938992)
- [Methionine co-treated with Choline co-treated with Folic Acid co-treated with Betaine co-treated with Vitamin B 12 co-treated with Zinc] results in decreased expression of GADD45G mRNA (PMID 33549593)
- [Methionine deficiency co-treated with Choline deficiency co-treated with Folic Acid deficiency] results in increased methylation of GADD45G gene (PMID 20938992)
- Folic Acid inhibits the reaction [1,2-Dimethylhydrazine results in increased expression of GADD45GIP1 mRNA] (PMID 22206623)
- [1,2-Dimethylhydrazine co-treated with Folic Acid] results in decreased expression of GAK mRNA (PMID 22206623)
- [Methionine deficiency co-treated with Choline deficiency co-treated with Folic Acid deficiency] results in decreased methylation of GAK gene (PMID 20938992)
- [Methionine deficiency co-treated with Choline deficiency co-treated with Folic Acid deficiency] results in increased expression of GAL3ST2 mRNA (PMID 20938992)
- [Methionine deficiency co-treated with Choline deficiency co-treated with Folic Acid deficiency] results in decreased methylation of GALC gene (PMID 20938992)
- [1,2-Dimethylhydrazine co-treated with Folic Acid] results in decreased expression of GALE mRNA (PMID 22206623)
- [1,2-Dimethylhydrazine co-treated with Folic Acid] results in decreased expression of GALK1 mRNA (PMID 22206623)
- [Methionine deficiency co-treated with Choline deficiency co-treated with Folic Acid deficiency] results in decreased expression of GALM mRNA (PMID 20938992)
- [1,2-Dimethylhydrazine co-treated with Folic Acid] results in decreased expression of GALNT12 mRNA (PMID 22206623)
- [Methionine deficiency co-treated with Choline deficiency co-treated with Folic Acid deficiency] results in increased expression of GALNT12 mRNA (PMID 20938992)
- [Methionine deficiency co-treated with Choline deficiency co-treated with Folic Acid deficiency] results in increased expression of GALNT15 mRNA (PMID 20938992)
- [Methionine deficiency co-treated with Choline deficiency co-treated with Folic Acid deficiency] results in increased methylation of GALNT17 gene (PMID 20938992)
- [1,2-Dimethylhydrazine co-treated with Folic Acid] results in increased expression of GALNT2 mRNA (PMID 22206623)
- [Methionine deficiency co-treated with Choline deficiency co-treated with Folic Acid deficiency] results in increased expression of GALNT3 mRNA (PMID 20938992)
- [Methionine deficiency co-treated with Choline deficiency co-treated with Folic Acid deficiency] results in increased expression of GALNT6 mRNA (PMID 20938992)
- [Methionine deficiency co-treated with Choline deficiency co-treated with Folic Acid deficiency] results in increased methylation of GALNT7 gene (PMID 20938992)
- [Methionine deficiency co-treated with Choline deficiency co-treated with Folic Acid deficiency] results in increased expression of GALNT9 mRNA (PMID 20938992)
- [1,2-Dimethylhydrazine co-treated with Folic Acid] results in increased expression of GANAB mRNA (PMID 22206623)
- [Methionine deficiency co-treated with Choline deficiency co-treated with Folic Acid deficiency] results in decreased expression of GANAB mRNA (PMID 20938992)
- [1,2-Dimethylhydrazine co-treated with Folic Acid] results in decreased expression of GAPDH mRNA (PMID 22206623)
- [Methionine deficiency co-treated with Choline deficiency co-treated with Folic Acid deficiency] results in increased expression of GAPDHS mRNA (PMID 20938992)
- [1,2-Dimethylhydrazine co-treated with Folic Acid] results in decreased expression of GAPVD1 mRNA (PMID 22206623)
- [1,2-Dimethylhydrazine co-treated with Folic Acid] results in increased expression of GAR1 mRNA (PMID 22206623)
- [1,2-Dimethylhydrazine co-treated with Folic Acid] results in increased expression of GARS1 mRNA (PMID 22206623)
- [1,2-Dimethylhydrazine co-treated with Folic Acid] results in decreased expression of GAS2L1 mRNA (PMID 22206623)
- [Methionine deficiency co-treated with Choline deficiency co-treated with Folic Acid deficiency] results in decreased methylation of and results in increased expression of GAS2L1 (PMID 20938992)
- [Methionine deficiency co-treated with Choline deficiency co-treated with Folic Acid deficiency] results in decreased methylation of GAS2L1 gene (PMID 20938992)
- [1,2-Dimethylhydrazine co-treated with Folic Acid] results in decreased expression of GAS6 mRNA (PMID 22206623)
- [Methionine deficiency co-treated with Choline deficiency co-treated with Folic Acid deficiency] results in increased methylation of GAS6 gene (PMID 20938992)
- [Methionine deficiency co-treated with Choline deficiency co-treated with Folic Acid deficiency] results in decreased expression of GAS7 mRNA (PMID 20938992)
- [Methionine deficiency co-treated with Choline deficiency co-treated with Folic Acid deficiency] results in increased methylation of GAS7 gene (PMID 20938992)
- [Methionine deficiency co-treated with Choline deficiency co-treated with Folic Acid deficiency] results in increased methylation of GATA2 gene (PMID 20938992)
- [Methionine deficiency co-treated with Choline deficiency co-treated with Folic Acid deficiency] results in decreased methylation of GATA3 gene (PMID 20938992)
- [Methionine deficiency co-treated with Choline deficiency co-treated with Folic Acid deficiency] results in decreased methylation of GATA6 gene (PMID 20938992)
- Folic Acid inhibits the reaction [1,2-Dimethylhydrazine results in increased expression of GATAD2A mRNA] (PMID 22206623)
- [Methionine deficiency co-treated with Choline deficiency co-treated with Folic Acid deficiency] results in decreased methylation of GATAD2A gene (PMID 20938992)
- [1,2-Dimethylhydrazine co-treated with Folic Acid] results in decreased expression of GATD1 mRNA (PMID 22206623)
- [1,2-Dimethylhydrazine co-treated with Folic Acid] results in increased expression of GATD3A mRNA (PMID 22206623)
- [1,2-Dimethylhydrazine co-treated with Folic Acid] results in decreased expression of GBE1 mRNA (PMID 22206623)
- [1,2-Dimethylhydrazine co-treated with Folic Acid] results in decreased expression of GBP2B mRNA (PMID 22206623)
- [Methionine deficiency co-treated with Choline deficiency co-treated with Folic Acid deficiency] results in increased methylation of GBX2 gene (PMID 20938992)
- [1,2-Dimethylhydrazine co-treated with Folic Acid] results in decreased expression of GCAT mRNA (PMID 22206623)
- Folic Acid inhibits the reaction [1,2-Dimethylhydrazine results in increased expression of GCH1 mRNA] (PMID 22206623)
- [1,2-Dimethylhydrazine co-treated with Folic Acid] results in decreased expression of GCHFR mRNA (PMID 22206623)
- [Choline deficiency co-treated with Folic Acid deficiency co-treated with Methionine deficiency] results in decreased expression of GCK mRNA (PMID 29127188)
- [Methionine co-treated with Choline co-treated with Folic Acid co-treated with Betaine co-treated with Vitamin B 12 co-treated with Zinc] results in increased expression of GCK mRNA (PMID 33549593)
- [1,2-Dimethylhydrazine co-treated with Folic Acid] results in decreased expression of GCLC mRNA (PMID 22206623)
- [Methionine deficiency co-treated with Choline deficiency co-treated with Folic Acid deficiency] results in decreased expression of GCLM mRNA (PMID 20938992)
- [1,2-Dimethylhydrazine co-treated with Folic Acid] results in increased expression of GCN1 mRNA (PMID 22206623)
- [Methionine deficiency co-treated with Choline deficiency co-treated with Folic Acid deficiency] results in decreased methylation of GCN1 gene (PMID 20938992)
- [Methionine deficiency co-treated with Choline deficiency co-treated with Folic Acid deficiency] results in increased expression of GCNT1 mRNA (PMID 20938992)
- [Methionine deficiency co-treated with Choline deficiency co-treated with Folic Acid deficiency] results in decreased methylation of GDAP1 gene (PMID 20938992)
- [Methionine deficiency co-treated with Choline deficiency co-treated with Folic Acid deficiency] results in increased expression of GDF10 mRNA (PMID 20938992)
- Folic Acid inhibits the reaction [1,2-Dimethylhydrazine results in increased expression of GDI1 mRNA] (PMID 22206623)
- Folic Acid inhibits the reaction [1,2-Dimethylhydrazine results in decreased expression of GDI2 mRNA] (PMID 22206623)
- [1,2-Dimethylhydrazine co-treated with Folic Acid] results in decreased expression of GDPD1 mRNA (PMID 22206623)
- [Methionine deficiency co-treated with Choline deficiency co-treated with Folic Acid deficiency] results in increased expression of GDPD1 mRNA (PMID 20938992)
- [Methionine deficiency co-treated with Choline deficiency co-treated with Folic Acid deficiency] results in increased expression of GDPD5 mRNA (PMID 20938992)
- [1,2-Dimethylhydrazine co-treated with Folic Acid] results in increased expression of GEM mRNA (PMID 22206623)
- [Methionine deficiency co-treated with Choline deficiency co-treated with Folic Acid deficiency] results in increased expression of GEM mRNA (PMID 20938992)
- [1,2-Dimethylhydrazine co-treated with Folic Acid] results in decreased expression of GEMIN7 mRNA (PMID 22206623)
- [Methionine deficiency co-treated with Choline deficiency co-treated with Folic Acid deficiency] results in increased expression of GET1 mRNA (PMID 20938992)
- [1,2-Dimethylhydrazine co-treated with Folic Acid] results in decreased expression of GET4 mRNA (PMID 22206623)
- Folic Acid inhibits the reaction [Methotrexate results in decreased expression of GFAP mRNA] (PMID 30502384)
- Folic Acid inhibits the reaction [Methotrexate results in decreased expression of GFAP protein] (PMID 30502384)
- Folic Acid inhibits the reaction [sodium arsenite results in decreased expression of GFAP protein] (PMID 39720976)
- [Methionine deficiency co-treated with Choline deficiency co-treated with Folic Acid deficiency] results in increased methylation of GFAP gene (PMID 20938992)
- Folic Acid inhibits the reaction [1,2-Dimethylhydrazine results in increased expression of GFER mRNA] (PMID 22206623)
- [Methionine deficiency co-treated with Choline deficiency co-treated with Folic Acid deficiency] results in increased methylation of GFER gene (PMID 20938992)
- [Methionine deficiency co-treated with Choline deficiency co-treated with Folic Acid deficiency] results in increased methylation of GFI1 gene (PMID 20938992)
- [Methionine deficiency co-treated with Choline deficiency co-treated with Folic Acid deficiency] results in increased methylation of GFM1 gene (PMID 20938992)
- [Methionine deficiency co-treated with Choline deficiency co-treated with Folic Acid deficiency] results in increased methylation of GFOD1 gene (PMID 20938992)
- Folic Acid inhibits the reaction [1,2-Dimethylhydrazine results in increased expression of GFOD2 mRNA] (PMID 22206623)
- [Methionine deficiency co-treated with Choline deficiency co-treated with Folic Acid deficiency] results in decreased methylation of GFOD2 gene (PMID 20938992)
- [1,2-Dimethylhydrazine co-treated with Folic Acid] results in decreased expression of GFPT1 mRNA (PMID 22206623)
- [Methionine deficiency co-treated with Choline deficiency co-treated with Folic Acid deficiency] results in decreased methylation of GFRA4 gene (PMID 20938992)
- [1,2-Dimethylhydrazine co-treated with Folic Acid] results in decreased expression of GFUS mRNA (PMID 22206623)
- [Methionine deficiency co-treated with Choline deficiency co-treated with Folic Acid deficiency] results in decreased methylation of GFUS gene (PMID 20938992)
- [1,2-Dimethylhydrazine co-treated with Folic Acid] results in increased expression of GGA3 mRNA (PMID 22206623)
- [Methionine deficiency co-treated with Choline deficiency co-treated with Folic Acid deficiency] results in decreased expression of GGCX mRNA (PMID 20938992)
- [Methionine deficiency co-treated with Choline deficiency co-treated with Folic Acid deficiency] results in increased methylation of GGH gene (PMID 20938992)
- [Methionine deficiency co-treated with Choline deficiency co-treated with Folic Acid deficiency] results in increased methylation of GGN gene (PMID 20938992)
- [1,2-Dimethylhydrazine co-treated with Folic Acid] results in decreased expression of GGNBP2 mRNA (PMID 22206623)
- [1,2-Dimethylhydrazine co-treated with Folic Acid] results in decreased expression of GGPS1 mRNA (PMID 22206623)
- [1,2-Dimethylhydrazine co-treated with Folic Acid] results in decreased expression of GGT6 mRNA (PMID 22206623)
- [Methionine deficiency co-treated with Choline deficiency co-treated with Folic Acid deficiency] results in increased expression of GGT7 mRNA (PMID 20938992)
- [1,2-Dimethylhydrazine co-treated with Folic Acid] results in decreased expression of GHITM mRNA (PMID 22206623)
- [Methionine deficiency co-treated with Choline deficiency co-treated with Folic Acid deficiency] results in increased methylation of GHITM gene (PMID 20938992)
- [1,2-Dimethylhydrazine co-treated with Folic Acid] results in decreased expression of GHR mRNA (PMID 22206623)
- [Methionine deficiency co-treated with Choline deficiency co-treated with Folic Acid deficiency] results in decreased expression of GHR mRNA (PMID 20938992)
- [1,2-Dimethylhydrazine co-treated with Folic Acid] results in decreased expression of GID8 mRNA (PMID 22206623)
- [1,2-Dimethylhydrazine co-treated with Folic Acid] results in increased expression of GIMAP6 mRNA (PMID 22206623)
- [Methionine deficiency co-treated with Choline deficiency co-treated with Folic Acid deficiency] results in decreased methylation of GINS2 gene (PMID 20938992)
- [1,2-Dimethylhydrazine co-treated with Folic Acid] results in decreased expression of GINS4 mRNA (PMID 22206623)
- [1,2-Dimethylhydrazine co-treated with Folic Acid] results in decreased expression of GIPC1 mRNA (PMID 22206623)
- [Methionine deficiency co-treated with Choline deficiency co-treated with Folic Acid deficiency] results in increased methylation of GIPC1 gene (PMID 20938992)
- [1,2-Dimethylhydrazine co-treated with Folic Acid] results in decreased expression of GIPC2 mRNA (PMID 22206623)
- [Methionine deficiency co-treated with Choline deficiency co-treated with Folic Acid deficiency] results in increased expression of GIPC2 mRNA (PMID 20938992)
- [Methionine deficiency co-treated with Choline deficiency co-treated with Folic Acid deficiency] results in increased expression of GJA1 mRNA (PMID 20938992)
- [Methionine deficiency co-treated with Choline deficiency co-treated with Folic Acid deficiency] results in increased methylation of GJA3 gene (PMID 20938992)
- [Methionine deficiency co-treated with Choline deficiency co-treated with Folic Acid deficiency] results in increased methylation of GJB1 gene (PMID 20938992)
- [Methionine deficiency co-treated with Choline deficiency co-treated with Folic Acid deficiency] results in increased expression of GJC1 mRNA (PMID 20938992)
- [Methionine deficiency co-treated with Choline deficiency co-treated with Folic Acid deficiency] results in decreased methylation of GK gene (PMID 20938992)
- Folic Acid inhibits the reaction [1,2-Dimethylhydrazine results in decreased expression of GLA mRNA] (PMID 22206623)
- Folic Acid inhibits the reaction [1,2-Dimethylhydrazine results in increased expression of GLB1 mRNA] (PMID 22206623)
- [Methionine deficiency co-treated with Choline deficiency co-treated with Folic Acid deficiency] results in decreased expression of GLB1 mRNA (PMID 20938992)
- [Methionine deficiency co-treated with Choline deficiency co-treated with Folic Acid deficiency] results in increased expression of GLB1L mRNA (PMID 20938992)
- [1,2-Dimethylhydrazine co-treated with Folic Acid] results in decreased expression of GLCCI1 mRNA (PMID 22206623)
- [Methionine deficiency co-treated with Choline deficiency co-treated with Folic Acid deficiency] results in increased expression of GLCE mRNA (PMID 20938992)
- [Methionine deficiency co-treated with Choline deficiency co-treated with Folic Acid deficiency] results in decreased expression of GLDC mRNA (PMID 20938992)
- [Methionine deficiency co-treated with Choline deficiency co-treated with Folic Acid deficiency] results in increased expression of GLDN mRNA (PMID 20938992)
- Folic Acid inhibits the reaction [1,2-Dimethylhydrazine results in increased expression of GLG1 mRNA] (PMID 22206623)
- [Methionine deficiency co-treated with Choline deficiency co-treated with Folic Acid deficiency] results in increased methylation of GLG1 gene (PMID 20938992)
- [Methionine deficiency co-treated with Choline deficiency co-treated with Folic Acid deficiency] results in increased expression of GLI3 mRNA (PMID 20938992)
- [Methionine deficiency co-treated with Choline deficiency co-treated with Folic Acid deficiency] results in increased expression of GLIPR1 mRNA (PMID 20938992)
- Folic Acid inhibits the reaction [1,2-Dimethylhydrazine results in increased expression of GLIPR2 mRNA] (PMID 22206623)
- [Methionine deficiency co-treated with Choline deficiency co-treated with Folic Acid deficiency] results in increased expression of GLIPR2 mRNA (PMID 20938992)
- [Methionine deficiency co-treated with Choline deficiency co-treated with Folic Acid deficiency] results in decreased methylation of GLIS1 gene (PMID 20938992)
- [1,2-Dimethylhydrazine co-treated with Folic Acid] results in increased expression of GLIS2 mRNA (PMID 22206623)
- [Methionine deficiency co-treated with Choline deficiency co-treated with Folic Acid deficiency] results in increased expression of GLIS2 mRNA (PMID 20938992)
- [1,2-Dimethylhydrazine co-treated with Folic Acid] results in decreased expression of GLMP mRNA (PMID 22206623)
- [1,2-Dimethylhydrazine co-treated with Folic Acid] results in decreased expression of GLOD4 mRNA (PMID 22206623)
- [1,2-Dimethylhydrazine co-treated with Folic Acid] results in decreased expression of GLOD5 mRNA (PMID 22206623)
- Folic Acid inhibits the reaction [1,2-Dimethylhydrazine results in decreased expression of GLP2R mRNA] (PMID 22206623)
- [1,2-Dimethylhydrazine co-treated with Folic Acid] results in decreased expression of GLRX mRNA (PMID 22206623)
- [1,2-Dimethylhydrazine co-treated with Folic Acid] results in decreased expression of GLRX5 mRNA (PMID 22206623)
- [1,2-Dimethylhydrazine co-treated with Folic Acid] results in decreased expression of GLS mRNA (PMID 22206623)
- [Methionine deficiency co-treated with Choline deficiency co-treated with Folic Acid deficiency] results in increased expression of GLS mRNA (PMID 20938992)
